# ITGA7
Type: protein
Organism: Homo sapiens
Identifier: Q13683
Protein name: Integrin alpha-7

Curated causal relations that act on it:
1. MYOD1 (Myoblast determination protein 1) increases the expression of ITGA7 by transcriptional regulation.
  Evidence (PMID 8798472; Mus musculus): Only myogenin and MyoD were able to efficiently trans-activate the alpha7 promoter-CAT construct (Fig. 7). Myogenin trans-activated the promoter by _2-fold whereas MyoD was able to trans-activate by nearly 4-fold, indicating that both of these factors may play a role in alpha7 gene expression during muscle development.
2. MYOG (Myogenin) increases the expression of ITGA7 by transcriptional regulation.
  Evidence (PMID 8798472; Mus musculus): Only myogenin and MyoD were able to efficiently trans-activate the alpha7 promoter-CAT construct (Fig. 7). Myogenin trans-activated the promoter by _2-fold whereas MyoD was able to trans-activate by nearly 4-fold, indicating that both of these factors may play a role in alpha7 gene expression during muscle development.
3. EEF1D (Elongation factor 1-delta) represses the expression of ITGA7 by transcriptional regulation.
  Evidence (PMID 16129691; Mus musculus, C2C12 cell): alpha7 Integrin Expression Is Negatively Regulated by deltaEF1 during Skeletal Myogenesis
4. MYC (Myc proto-oncogene protein) represses the expression of ITGA7 by transcriptional regulation (indirect).
  Evidence (PMID 14525975; Mus musculus): This report provides evidence that alpha7 gene expression during muscle differentiation is regulated by the c-Myc transcription factor. In myoblasts, alpha7 is expressed at basal levels, but following conversion to myotubes the expression of the integrin is strongly elevated. The increased alpha7 mRNA and protein levels following myogenic differentiation are inversely correlated with c-Myc expression. Transfection of myoblasts with the c-Myc transcription factor down-regulated alpha7 expression